Possible evolutionary pathway of the p53 protein as a germline surveillance factor and its isoforms
p53 Isoforms and Their Implications in Cancer. Maximilian Vieler, et al. Cancers (Basel). 2018 Sep;10(9):288. PMC6162399, F3

Possible evolutionary pathway of the p53 protein as a germline surveillance factor and its isoforms. p63/p73 genes evolved first in the early multicellular organisms from p53, similar to how the ∆40p53 isoform evolved in primitive vertebrates. From this, FLp53 evolved in higher organisms. From FLp53, various mutant p53 isoforms as well as the N-terminal truncated isoforms ∆133p53 and ∆160p53 developed.
